FBRS (Homo sapiens): relations recorded in Comparative Toxicogenomics Database
Gene-to-gene relations here were derived automatically, often by joining two papers through a shared chemical. They need not mean that one gene acts on the other.

FBRS is affected by 2,3,7,8-tetrachlorodibenzodioxine [PMID 23152189]; 2-palmitoylglycerol [PMID 37199045]; Aflatoxin B2 alpha [PMID 30157460]; CGP 52608 [PMID 28238834]; Delta(9)-tetrahydrocannabinol [PMID 29691375]; FR900359 [PMID 37730182]; N(alpha)-methyl-L-tryptophan [PMID 31054353]; Resveratrol [PMID 23557933]; all-trans-retinoic acid [PMID 33167477]; aristolochic acid A [PMID 33212167]; butanal [PMID 26079696]; cadmium atom [PMID 24376830, 35301059]; cisplatin [PMID 27594783]; copper(II) sulfate [PMID 19549813]; dicrotophos [PMID 28302478]; doxorubicin [PMID 29803840]; ozone [PMID 35430440]; perfluorohexanesulfonic acid [PMID 25812627]; perfluorononanoic acid [PMID 25812627]; perfluorooctane-1-sulfonic acid [PMID 25812627]; perfluorooctanoic acid [PMID 25812627]; silicon dioxide [PMID 25351596]; sunitinib [PMID 31533062]; urethane [PMID 28818685].
FBRS is in a complex with RORA.